Ligand: IC-87114
Type: synthetic organic

Targets:
1. phosphatidylinositol-4,5-bisphosphate 3-kinase catalytic subunit delta [PIK3CD] (inhibitor, inhibition; pIC50 6.3; human; PMID 12594293)
2. phosphatidylinositol-4,5-bisphosphate 3-kinase catalytic subunit delta [PIK3CD] (inhibitor, inhibition, selective; pKi 7.7; human; PMID 15975507)